Variant Codes (first pass):

1 = Substantial number of components
9 = Misc. components


Hydrogenase nickel incorporation protein HypA -- Zn finger protein that inserts nickel into some [NiFe] hydrogenases
Hydrogenase nickel incorporation protein HybF -- Zn finger protein that inserts nickel into other [NiFe] hydrogenases

Hydrogenase nickel incorporation-associated protein HypB -- a GTPase that is required for insertion of nickel by HypA and HybF

Hydrogenase metallocenter assembly protein HypC -- Fe(CN)2(CO) scaffold and transfer complex component (with HypD)
Hydrogenase metallocenter assembly protein HybG -- Fe(CN)2(CO) scaffold and transfer complex component (with HypD)

Hydrogenase metallocenter assembly protein HypD -- Fe(CN)2(CO) scaffold and transfer complex component (with HypC or HybG)

Hydrogenase metallocenter assembly protein HypE -- carbamoyl-dehydratase -CN synthesis (with HypE?)

Hydrogenase metallocenter assembly protein HypF -- carbamoyl phosphate-dependent transcarbamoylase (to HypE)


Synthesis of the cyanide:

HypE and HypF proteins use cabamoylphosphate to add cyanide to the Fe in the formation of the [NiFe] center.
[Blokesch, M., Paschos, A., Bauer, A., Reissmann, S., Drapal, N., and Bock, A. 2004. Analysis of the
transcarbamoylation-dehydration reaction catalyzed by the hydrogenase maturation proteins HypF and HypE.
Eur. J. Biochem. 271: 3428-36]. Note that there are two moles of cyanide per Fe.


Carbamoylphosphate (= PO4-CONH2)
|
| HypF
|/
| ATP
|/
| (autocatalysis by HypF)
|\
| Pi + PPi
|
HypF-AMP-CONH2
|
| HypE-SH
|/
| (autocatalysis by HypE)
|\
| HypF + AMP
|
HypE-S-CONH2
|
| ATP
|/
| (autocatalysis by HypE)
|\
| H2O + ADP + Pi
|
HypE-S-CN


Formation of Fe-HypCD complex (HypCD complex does not form without iron):

HypC + HypD
|
| Fe
|/
| (autocatalysis by HypCD)
|
Fe-HypCD


Transfer of the cyanide to iron (source and timing of CO addition seems to be unknown):

Fe-HypCD
|
| 2 HypE-S-CN
|/
| (autocatalysis by HypE?)
|\
| 2 HypE-SH
|
Fe(CN)2-HypCD

or

Fe(CO)-HypCD
|
| 2 HypE-S-CN
|/
| (autocatalysis by HypE?)
|\
| 2 HypE-SH
|
Fe(CN)2(CO)-HypCD


Dissociation of HypD might occur later (after interaction with hydrogenase large subunit):

Fe(CN)2(CO)-HypCD
|
|\
| HypD
|
Fe(CN)2(CO)-HypC


Metal insertion into the large subunit apoprotein:

The order appears to be iron then nickel. HypA is the Ni-binding protein. HypB is the GTPase.
HypC might remain bound until the nickel is added.

Paralogs of HypA (n.b., HybF ) and HypC (n.b., HybG) can be specific for different hydrogenases.


hydrogenase large subunit apoprotein
|
| Fe(CN)2(CO)-HypC
|/
| (autocatalysis by HypC)
|\
| HypC
|
Fe(CN)2(CO)-hydrogenase large subunit
|
| Ni + GTP
|/
| HypAB
|\
| GDP + Pi
|
NiFe(CN)2(CO)-hydrogenase large subunit

These are the curators' notes on the SEED subsystem NiFe hydrogenase maturation.